Protoporphyrin-IX biosynthesis in Selaginella martensii (Martens's spikemoss)

Class: Porphyrin-containing compound metabolism

Sub-pathway: coproporphyrinogen-III from 5-aminolevulinate
Step 1 of 4: Delta-aminolevulinic acid dehydratase, chloroplastic, gene HEMB, UniProt P45623, EC 4.2.1.24
  2 5-aminolevulinate = porphobilinogen + 2 H2O + H(+) [RHEA:24064]
  Cofactors: Mg(2+)
  Location: Plastid, chloroplast
  Function: Catalyzes an early step in the biosynthesis of tetrapyrroles. Binds two molecules of 5-aminolevulinate per subunit, each at a distinct site, and catalyzes their condensation to form porphobilinogen (By similarity).
